Pathway: gluconeogenesis
Organism: Malacoplasma penetrans (strain HF-2) (Mycoplasma penetrans)

Class: Carbohydrate biosynthesis

Member: Glucose-6-phosphate isomerase, gene pgi (MYPE4690), UniProt Q8EVU1, EC 5.3.1.9
  alpha-D-glucose 6-phosphate = beta-D-fructose 6-phosphate [RHEA:11816]
  Location: Cytoplasm
  Function: Catalyzes the reversible isomerization of glucose-6-phosphate to fructose-6-phosphate.
  Evidence for the pathway: by sequence model
Member: Triosephosphate isomerase, gene tpiA (MYPE3730), UniProt Q8EW34, EC 5.3.1.1
  D-glyceraldehyde 3-phosphate = dihydroxyacetone phosphate [RHEA:18585]
  Location: Cytoplasm
  Evidence for the pathway: by sequence model
